Ortholog: membrane-spanning 4-domains subfamily A member 3/4/8/12/15/18
KEGG ortholog K22190
Symbol: MS4A3S

[Functional classification]
KEGG Orthology (KO) > Brite Hierarchies > Protein families: signaling and cellular processes > Transporters
Transporters > Other transporters > Pores ion channels

[Genes in model organisms]
Homo sapiens (human): MS4A15, MS4A4A, MS4A12, MS4A4E, MS4A18, MS4A8, MS4A3
Mus musculus (house mouse): Ms4a3, Ms4a12, Ms4a15, Ms4a4b, Ms4a4c, Ms4a8a, Ms4a4d, Ms4a4a, Ms4a18
Rattus norvegicus (rat): Ms4a18, Ms4a12, Ms4a4c, Ms4a3, Ms4a8, Ms4a4a, Ms4a15, Ms4a4cl1
Danio rerio (zebrafish): ms4a17c.1, si:ch211-212k18.8, ms4a17a.17, ms4a17a.8, ms4a17a.6, ms4a17a.4, si:ch211-212k18.9, si:dkey-77f5.10, si:ch73-56d11.5, ms4a17a.12, LOC108179093, LOC108179657, LOC141385840, ms4a17a.5, ms4a17a.9, ms4a17a.11, ms4a17a.7, ms4a17a.1, si:dkey-7j14.6, tmem176, ms4a17a.16, ms4a17a.2, ms4a17a.3, ms4a17a.10, si:ch1073-291c23.2

[Cross-references]
TC: 1.A.37.2

[References]
Ishibashi K et al. Identification of a new multigene four-transmembrane family (MS4A) related to CD20, HTm4 and beta subunit of the high-affinity IgE receptor. Gene 264:87-93 (2001) doi:10.1016/S0378-1119(00)00598-9
